Reaction: NAD(P) + CO2 + NH4(+) + catechol = NAD(P)H + anthranilate + O2
Not balanced or not checked.
Compounds:
- NAD(P) (MNXM137; metacycM:NAD-P-OR-NOP), C21H25N7O14P2*, charge -1, SMILES [*]O[C@@H]1[C@H](O)[C@@H](COP(=O)([O-])OP(=O)([O-])OC[C@H]2O[C@@H]([N+]3=CC=CC(C(N)=O)=C3)[C@H](O)[C@@H]2O)O[C@H]1N1C=NC2=C(N)N=CN=C21
- CO2 (MNXM13; chebi:16526), CO2, charge 0, SMILES O=C=O
- NH4(+) (MNXM729302; chebi:28938), H4N, charge 1, SMILES [H][N+]([H])([H])[H]
- catechol (MNXM731896; chebi:18135), C6H6O2, charge 0, SMILES OC1=CC=CC=C1O
- NAD(P)H (MNXM162231; metacycM:NADH-P-OR-NOP), C21H26N7O14P2*, charge -2, SMILES [*]O[C@@H]1[C@H](O)[C@@H](COP(=O)([O-])OP(=O)([O-])OC[C@H]2O[C@@H](N3C=CCC(C(N)=O)=C3)[C@H](O)[C@@H]2O)O[C@H]1N1C=NC2=C1N=CN=C2N
- anthranilate (MNXM188; chebi:16567), C7H6NO2, charge -1, SMILES NC1=C(C(=O)[O-])C=CC=C1
- O2 (MNXM735438; chebi:15379), O2, charge 0, SMILES O=O

The same reaction in each source database:
- MetaCyc: anthranilate + dioxygen + NAD(P)H + 3 H+ => catechol + CO2 + ammonium + NAD(P)+
- ModelSEED: O2 + 3 H+ + Anthranilate + NADH-P-OR-NOP = CO2 + NH3 + Catechol + NAD-P-OR-NOP
- ModelSEED: O2 + 3 H+ + Anthranilate + NADH-P-OR-NOP = CO2 + Catechol + NH4+ + NAD-P-OR-NOP

Names: anthranilate hydroxylase; 1.14.12.1-RXN.c; anthranilate 1,2-dioxygenase (deaminating, decarboxylating); anthranilate,NAD(P)H:oxygen oxidoreductase (1,2-hydroxylating, deaminating, decarboxylating); anthranilic acid hydroxylase; anthranilic hydroxylase
EC numbers: 1.14.12.1 (anthranilate 1,2-dioxygenase (deaminating, decarboxylating))
Source identifiers: MetaCyc 1.14.12.1-RXN, ModelSEED rxn17066, ModelSEED rxn44261
MetaNetX MNXR114918
